# TGD1, trigalactosyldiacylglycerol 1 (Arabidopsis thaliana)

Lipid-related gene in the LIPID MAPS Proteome Database (LMP011156). Gene ID 838568. UniProt Q8L4R0.

Synonyms: F14P1.27; F14P1_27; TGD1; trigalactosyldiacylglycerol 1
Alternate names: trigalactosyldiacylglycerol 1
Summary: Encodes a permease-like protein involved in lipid transfer from the ER to the chloroplast, more specifically, transfer of phosphatidate across the chloroplast inner membrane. Mutant leaves accumulate trigalactosyldiacylglycerol, triacylglycerol and phosphatidate. Chloroplast lipids are altered in their fatty acid composition and as a consequence the development of chloroplasts in the mutants are impacted. The mutant seeds has a higher abortion rate. Mutations in this gene suppress the low temperature-induced phenotype of Arabidopsis tocopherol-deficient mutant vte2.
Disruption Phenotype: Disruption in the biosynthesis of ER-derived thylakoid lipids, and accumulation of oligogalactolipids, triacylglycerols (TAGs), and phosphatidates (PAs). Reduced growth with stout leaves and siliques. Impaired embryogenesis. {ECO:0000269 PubMed:12743031, ECO:0000269 PubMed:16199613}.
Function: Required during embryogenesis. Permease involved in lipid transfer from the endoplasmic reticulum (ER) to plastids, and necessary for thylakoids formation. {ECO:0000269 PubMed:12743031, ECO:0000269 PubMed:16199613, ECO:0000269 PubMed:18689504}.
Similarity: Belongs to the MlaE permease family. {ECO:0000305}.
Subcellular Location: Plastid, chloroplast inner membrane {ECO:0000269 PubMed:12743031, ECO:0000269 PubMed:16199613, ECO:0000269 PubMed:18431481}; Multi-pass membrane protein {ECO:0000269 PubMed:12743031, ECO:0000269 PubMed:16199613, ECO:0000269 PubMed:18431481}.
Subunit: Permease subunit of a probable lipid translocator at the inner chloroplast envelope membrane made of TGD1, TGD2 and TGD3. {ECO:0000305}.
Tissue Specificity: High levels in green tissues, but low levels in nongreen tissues such as roots. {ECO:0000269 PubMed:12743031}.
GO function: lipid transporter activity (IMP)
GO process: lipid transport (IMP)
GO component: chloroplast (IDA); chloroplast envelope (IDA); chloroplast inner membrane (TAS); chloroplast outer membrane (IDA); integral component of membrane (IEA)
Domains: Permease domain